Slc8b1 (MGI:MGI:2180781)
Organism: Mus musculus
Type: Gene Ontology causal activity model

Annotated activities:
- Slc8b1 has calcium:sodium antiporter activity [PMID 14625281]
- Slc8b1 acts causally upstream of or within sodium ion transmembrane transport [PMID 14625281]
- Slc8b1 acts causally upstream of or within calcium ion transmembrane transport [PMID 14625281]
- Slc8b1 acts causally upstream of or within mitochondrial calcium ion transmembrane transport [GO_REF:0000008]
Other statements:
- Slc8b1 (located in mitochondrial inner membrane) [GO_REF:0000008]
- Slc8b1 (located in mitochondrion (part of brain)) [PMID 20018762]
- Slc8b1 (located in mitochondrion (part of heart)) [PMID 20018762]
- Slc8b1 (located in plasma membrane) [PMID 14625281]
- Slc8b1 (located in sarcolemma) [GO_REF:0000008]